Relations of Homo sapiens PCLAF in Comparative Toxicogenomics Database, through Pathway Commons
Pathway Commons computed the links between genes from records about chemicals. Many just mean that two genes share a chemical or a treatment in the cited papers.

PCLAF has its expression controlled by INS [PMID 28628672]; NOG [PMID 27188386].
PCLAF has its state changed by AQP7 [PMID 11972053, 32406909]; AQP9 [PMID 11972053, 19341753, 32406909]; AS3MT [PMID 28537708, 32406909]; CTSL [PMID 23968587, 32406909]; GSTO1 [PMID 16930657, 32406909]; PNP [PMID 12928150, 19248796, 32406909]; SLCO1B1 [PMID 16479312, 32406909].
PCLAF is affected by 17beta-estradiol [PMID 16474171, 16514628, 19167446, 23019147, 32622090]; 2,3,7,8-tetrachlorodibenzodioxine [PMID 19684285, 21802500, 32109520, 33387578, 34747641]; 3-isobutyl-1-methyl-7H-xanthine [PMID 28628672]; 5-fluorouracil [PMID 16391804, 17039268]; CD437 [PMID 12958071]; Copper [PMID 20971185]; Dasatinib [PMID 20579391]; Delta(9)-tetrahydrocannabinol [PMID 18454173]; Enterolactone [PMID 19167446]; FR900359 [PMID 37730182]; N(alpha)-methyl-L-tryptophan [PMID 31054353]; N-methyl-4-phenylpyridinium [PMID 16026605, 24810058]; NS-398 [PMID 11494140]; Resveratrol [PMID 19167446]; Vitamin E [PMID 19244175]; acrylamide [PMID 32763439]; afimoxifene [PMID 16514628]; aflatoxin B1 [PMID 20106945, 22100608, 23630614]; arsenite(3-) [PMID 32406909]; azathioprine [PMID 22623647]; benzo[a]pyrene [PMID 20064835, 21802500, 21839799, 32234424, 32417428]; benzo[a]pyrene diol epoxide I [PMID 20382639]; beta-naphthoflavone [PMID 32858204]; bisphenol A [PMID 16474171, 18180321, 25181051, 28628672, 29275510, 30816183 and 5 more]; caffeine [PMID 35688186].
PCLAF is affected by calcitriol [PMID 21592394]; carbamazepine [PMID 25979313]; chloropicrin [PMID 26352163]; cisplatin [PMID 27392435]; copper(II) sulfate [PMID 19549813]; coumestrol [PMID 19167446]; crocidolite asbestos [PMID 29523930]; cyclosporin A [PMID 20106945, 21632981, 25562108]; dexamethasone [PMID 28628672]; diallyl trisulfide [PMID 34995734]; dorsomorphin [PMID 27188386]; folic acid [PMID 24657277]; fulvestrant [PMID 16514628]; genistein [PMID 16474171, 19371625]; indometacin [PMID 28628672]; irinotecan [PMID 16391804]; ivermectin [PMID 32959892]; lucanthone [PMID 21148553]; menadione [PMID 20044591]; methamphetamine [PMID 19564919, 25290377]; methotrexate [PMID 24657277]; methylmercury chloride [PMID 28001369]; nickel atom [PMID 25583101]; palbociclib [PMID 22869556]; paracetamol [PMID 25704631, 33387578].
PCLAF is affected by phenethyl isothiocyanate [PMID 26678675]; piroxicam [PMID 21858171]; polychlorobiphenyl [PMID 16474171]; progesterone [PMID 18070364, 21795739]; propanal [PMID 26079696]; raloxifene hydrochloride [PMID 16514628]; rifampicin [PMID 24552687]; silicon dioxide [PMID 25895662]; sodium arsenite [PMID 29301061, 34032870]; sulforaphane [PMID 31838189]; sunitinib [PMID 31533062]; tamoxifen [PMID 15604281]; testosterone [PMID 21592394]; thapsigargin [PMID 22378314]; triclosan [PMID 30510588]; tunicamycin [PMID 22378314]; valproic acid [PMID 23179753, 25979313, 26272509, 27188386, 29154799]; zearalenone [PMID 19371625]; zoledronic acid [PMID 24714768].
PCLAF is in a complex with G3BP1.